beta-L-fructopyranose (cpd22789) in ModelSEED biochemistry

formula C6H12O6, charge 0, mass 180.0; SMILES OC[C@]1(O)OC[C@H](O)[C@H](O)[C@H]1O; InChIKey LKDRXBCSQODPBY-AZGQCCRYSA-N

MetaCyc CPD-10728

Formed in:
- H2O [inside] + ATP [inside] + beta-L-fructopyranose [outside] => ADP [inside] + Phosphate [inside] + H+ [inside] + beta-L-fructopyranose [inside] (rxn18374, EC 3.6.3.17)
- beta-L-fructopyranose [outside] <=> beta-L-fructopyranose [inside] (rxn29395)
- H+ [outside] + beta-L-fructopyranose [outside] <=> H+ [inside] + beta-L-fructopyranose [inside] (rxn29568)